Expression analysis of genes involved in PI3-AKT-mTOR pathway post MMTV expression
Global Down-regulation of Gene Expression Induced by Mouse Mammary Tumor Virus (MMTV) in Normal Mammary Epithelial Cells. Waqar Ahmad, et al. Viruses. 2023 May;15(5). PMC10223558, F8

Expression analysis of genes involved in PI3-AKT-mTOR pathway post MMTV expression. The PI3-AKT-mTOR pathway was downloaded from the KEGG mouse pathways and was modified accordingly. The up-regulated genes are shown in red, while the down-regulated in green seemed to down-regulate Akt gene (a key gene of the PI3-AKT-mTOR pathway). Down-regulation of Akt could result in induced apoptosis, NFƙB, and p53 signaling that is also evident from our results, suggesting that MMTV may up-regulate these pathways, as suggested by GSEA analysis. This figure was created using KEGG "map04151 PI3K-Akt signaling pathway [68]" with copyright permission (230722)

Possible Homo sapiens genes, matched automatically to the figure's text: PDGFD, ANGPT2, IGF1, IGF2, TSC1, RHEB, MTOR, TSC2, RASGRP3, BRCA1, WNT4, MYC, CCND1, PDK1, RBL2, GRB2, IRS1, TLR2, TLR4, RAC1, BCR, SYK, CD19, CDC37, COL1A1, COL1A2, PTEN, BAD, CASP9, MDM2
